NEK7 (NIMA related kinase 7)
Homo sapiens, PhosphoSitePlus kinase-substrate dataset

Notation: residue and position, then seven residues on each side, with modifiable residues in lower case

Substrates (3):
- KIF11 (kinesin family member 11): S1033 GINtLERskVEETTE in Microtub_bind (in vivo)
- KIF14 (kinesin family member 14): S1220 NLHSsHssGLMDkSS (in vitro); S607 NLIDLAGsERCSTAH in Kinesin (in vitro); S1219 KNLHSsHssGLMDkS (in vitro); S56 NDDPLLRsAGKVRDI (in vitro); S1217 PIKNLHSsHssGLMD (in vitro)
- TERF1 (telomeric repeat binding factor 1): S114 AIIHGLSsLTACQLR in TRF (in vivo)
